Organism: Homo sapiens
Source: DisGeNet, disease

Members (3):
1. ATF6, GNAT2, PDE6H

Category: Color Blindness, Green